Pathway figure: Simplified scheme of the astaxanthin biosynthetic pathway from endogenous Beta-carotene (Beta-car) in engineered Synechocystis strains, resulting from the heterologous expression of Brevundimonas CrtW and CrtZ
Paper: A Comparison of Constitutive and Inducible Non-Endogenous Keto-Carotenoids Biosynthesis in Synechocystis sp. PCC 6803. Barbara Menin, et al. Microorganisms. 2019 Nov;7(11):501. PMC6920976, F2
Automatic matches of the figure's words to Homo sapiens gene names (unchecked): NUP214, SLC6A8

Caption: Simplified scheme of the astaxanthin biosynthetic pathway from endogenous β-carotene (β-car) in engineered Synechocystis strains, resulting from the heterologous expression of Brevundimonas CrtW and CrtZ. The endogenous enzymes CrtO (β-car ketolase) and CrtR (β-car hydroxylase) are shown in black. Parentheses and the dashed arrow indicate weak or possible catalytic function. Brevundimonas β-car ketolase (CrtW) and β-car hydroxylase (CrtZ) are indicated in pink and orange letters, respectively. Ech, echinenone; Can, canthaxanthin; Zea, zeaxanthin.
